Pathway figure: Frontline workers: Mediators of mucosal immunity in community acquired pneumonia and COVID-19
Paper: Frontline workers: Mediators of mucosal immunity in community acquired pneumonia and COVID-19. Priyanka S. Hastak, et al. Front Immunol. 2022;13:983550. PMC9539803, F1
Text mining of the figure suggests these Homo sapiens genes: ACE2, TMPRSS2, TREM2, EGF, CXCL2, CXCL1, CCL2, CCL7, IL6, IL1B, CXCL8, CXCL10, CD4, IL33, JAK1, ACE

Caption: Immune mediators of severe COVID-19 and targets for licensed therapeutics.Alveolus left side: Immune cells (macrophages, monocytes, T cells, neutrophils and dendritic cells) localized in the lungs release specific cytokines and chemokines along with high neutrophil to lymphocyte ratio (NLR) during severe COVID-19 pneumonitis. Alveolus right side: Molecular mechanism of action of COVID-19 therapeutics include blocking the spike binding receptor (Xevudy), terminating viral RNA synthesis (Remdesvir, Niramatrelvir, Ritonavir, Molnupiravir). Corticosteroids (Dexamethasone) block transcription of glucocorticoid-responsive genes, many of which are pro-inflammatory e.g. Type 1 interferons. Janus kinase (JAK) inhibitors that block the signalling pathway (Baricitinab). IL-6 signalling can also be targeted (Tocilizumab).
